RHEA:66156: tyramine + butanoyl-CoA = N-butanoyltyramine + CoA + H(+)

Left side:
- tyramine [tyraminium]: CHEBI:327995; formula C8H12NO, charge 1; SMILES [NH3+]CCc1ccc(O)cc1
- butanoyl-CoA [butyryl-CoA(4−)]: CHEBI:57371; formula C25H38N7O17P3S, charge -4; SMILES CCCC(=O)SCCNC(=O)CCNC(=O)[C@H](O)C(C)(C)COP(=O)([O-])OP(=O)([O-])OC[C@H]1O[C@@H](n2cnc3c(N)ncnc32)[C@H](O)[C@@H]1OP(=O)([O-])[O-]
Right side:
- N-butanoyltyramine: CHEBI:166900; formula C12H17NO2, charge 0; SMILES CCCC(=O)NCCc1ccc(O)cc1
- CoA [coenzyme A(4−)]: CHEBI:57287; formula C21H32N7O16P3S, charge -4; SMILES CC(C)(COP(=O)([O-])OP(=O)([O-])OC[C@H]1O[C@@H](n2cnc3c(N)ncnc32)[C@H](O)[C@@H]1OP(=O)([O-])[O-])[C@@H](O)C(=O)NCCC(=O)NCCS
- H(+) [hydron]: CHEBI:15378; formula H, charge 1; SMILES [H+]
Reaction SMILES (left to right): [NH3+]CCC1=CC=C(O)C=C1.CCCC(=O)SCCNC(=O)CCNC(=O)[C@H](O)C(C)(C)COP(=O)([O-])OP(=O)([O-])OC[C@H]1O[C@@H](N2C=NC3=C2N=CN=C3N)[C@H](O)[C@@H]1OP(=O)([O-])[O-]>>CCCC(=O)NCCC1=CC=C(O)C=C1.CC(C)(COP(=O)([O-])OP(=O)([O-])OC[C@H]1O[C@@H](N2C=NC3=C2N=CN=C3N)[C@H](O)[C@@H]1OP(=O)([O-])[O-])[C@@H](O)C(=O)NCCC(=O)NCCS.[H+]
Status: approved, chemically balanced.

Enzymes curated in Swiss-Prot (2 proteins, 1 organisms):
- Drosophila melanogaster (Fruit fly): speck, Arylalkylamine N-acetyltransferase 1 (Q94521; experimental; PMID:25406072); AANATL2, Arylalkylamine N-acetyltransferase-like 2 (Q9VMG0; physiological direction left-to-right; experimental; PMID:26476413)

Literature: PMID:25406072
